NOXO1: innate immunity interactions
Curated in InnateDB. Organism: Homo sapiens.

CYBA physically associates with NOXO1 (physical association). pull down, PMID 17126813